Organism: Homo sapiens
Source: HGNC, mainclass

Members (11):
- CARM1, METTL23, NDUFAF7, PRMT1, PRMT2, PRMT3, PRMT5, PRMT6, PRMT7, PRMT8, PRMT9

Category: 7BS protein arginine methyltranferases